Organism: Pseudomonas aeruginosa PAO1
Location: Outer Membrane
General function: siderophore transport, tRNA aminoacylation for protein translation, transport
Specific function: siderophore transmembrane transporter activity, iron ion binding, aminoacyl-tRNA ligase activity, transporter activity, receptor activity

Protein: probable TonB-dependent receptor (PA3268)